Organism: Rattus norvegicus
Source: PhosphoSitePlus kinase-substrate dataset
Notation: residue and position, then seven residues on each side, with modifiable residues in lower case

Substrates (3):
- Eif4ebp1 (eukaryotic translation initiation factor 4E binding protein 1): S64 FLMECRNsPVAKtPP in eIF_4EBP (in vitro); T45 GGtLFSttPGGtRII in eIF_4EBP (in vitro); T36 PPGDYsttPGGtLFS in eIF_4EBP (in vitro); S82 PTIPGVTsPTSDEPP in eIF_4EBP (in vitro); T69 RNsPVAKtPPKDLPT in eIF_4EBP (in vitro)
- Irs1 (insulin receptor substrate 1): S423 sDGGFIssDEYGSSP (in vivo and in vitro); S422 PsDGGFIssDEYGSS (in vivo and in vitro); S635 yMPMsPKsVsAPQQI (in vitro, human kinase); S632 NGDyMPMsPKsVsAP (in vitro, human kinase)
- Rps6kb1 (ribosomal protein S6 kinase B1): T412 NQVFLGFtYVAPSVL in Pkinase_C (in vitro, human kinase)

Kinase: Mtor (mechanistic target of rapamycin kinase)
